Regulon: TrpR regulon
Organism: Chlamydia trachomatis D/UW-3/CX
Source: RegPrecise 3
Regulator type: Transcription factor
Regulation mode: repressor
Size: 3 genes in 1 operons
Method: comparative genomics reconstruction; positions are relative to the first gene's start codon
Biological process: Tryptophan biosynthesis
Effector: Tryptophan
Regulator family: TrpR
Regulator locus tag: CT169
Regulog: TrpR - Chlamydiales

Regulated operons:
Operon trpR-trpB-trpA
  Site: TGTAATATTATAGCATTACA at -32 (score 6.8)
  trpR (CT169): trp operon repressor
  trpB (CT170): Tryptophan synthase beta chain (EC 4.2.1.20)
  trpA (CT171): Tryptophan synthase alpha chain (EC 4.2.1.20)
